The Tonoplast Nickel Ion Transporter (TpNiTr) Family (TC 3.F.5)

Transporter Classification Database family. Class 3: Primary Active Transporters; subclass 3.F: .

The Tonoplast Nickel Ion Transporter (TpNiTr) Family Nickel ions (Ni2+) can be transported into isolated oat (Avena sativa L.) root tonoplast vesicles as an alternative approach toward understanding the importance of the vacuole in Ni2+ accumulation in roots. Gries and Wagner 1998 found that, in contrast to Ca2+ and Cd2+, Ni2+ did not affect the proton gradient of vesicles (MgATP energized or artificially created), and further, that Cd/H antiport activity was not affected by the presence of Ni2+. Nickel was associated with vesicles, but relative rates of accumulation/association of metals with vesicles were Ca > Cd >> Ni. Protonophores and the potential Ni ligands citrate and histidine, and nucleoside triphosphates or PPi did not stimulate Ni association with vesicles. Comparison of Ni versus Ca and Cd associated with vesicles using various membrane perturbants indicated that while Ca and Cd are rapidly and principally antiported to the vesicle sap, Ni is only slowly associated with the membrane in a not-easily dissociated condition. These results indicate the absence of an Ni/H antiport or Ni-nucleotide-dependent pump in oat root tonoplasts, and support the contention that the vacuole is not a major compartment for Ni accumulation in oat roots.